Exploring Triacylglycerol Biosynthetic Pathway in Developing Seeds of Chia (Salvia hispanica L.): A Transcriptomic Approach
Exploring Triacylglycerol Biosynthetic Pathway in Developing Seeds of Chia (Salvia hispanica L.): A Transcriptomic Approach. Sreedhar R. V., et al. PLoS One. 2015;10(4):e0123580. PMC4395390, Fig 3

Genes highlighted are those identified in chia in the present study.

Possible Homo sapiens genes, matched automatically to the figure's text: FASN, AGL, FAS, HCN2, FARP1, FEB1, FBL, FES, FUS
